CBX4: innate immunity interactions
Curated in InnateDB. Organism: Homo sapiens.

CBX4 interacts with RNF2 (physical association). affinity chromatography technology, PMID 22325352; affinity chromatography technology, PMID 21282530; anti bait coimmunoprecipitation, epithelial cell, prostate gland, PMID 24457600; affinity chromatography technology, PMID 24457600
EED interacts with CBX4 (physical association). anti bait coimmunoprecipitation, epithelial cell, prostate gland, PMID 24457600; affinity chromatography technology, PMID 24457600
EGR1 interacts with CBX4 (physical association; CBX4 dna). chromatin immunoprecipitation assay, prostate cancer cell line, PMID 19032775
ISG15 physically interacts with CBX4 (physical interaction). coimmunoprecipitation, epithelial cell, cervical cancer cell line, PMID 16009940